Upstream regulators and downstream signalling pathways of TWEAK-Fn14 affect various cell functions
TWEAK-Fn14: a promising target for cardio-cerebrovascular diseases and brain-heart syndrome. Qinglin Fei, et al. Front Immunol. 2026 Apr 01;16(NA). PMC13079164, F2

The upstream regulators and downstream signalling pathways of TWEAK-Fn14 affect various cell functions. (A) Regulators (including microRNAs, lncRNA, and transcription factors) mediate the TWEAK-Fn14 interaction, inducing or inhibiting TWEAK expression. (B) TWEAK-Fn14 binding recruits TRAF proteins, activating signalling pathways (PI3K-AKT, JAK2-STAT3, Wnt-GSK3β) to induce cell inflammation, proliferation, death, and hypertrophy. (C) In monocytes and macrophages, sTWEAK binding to CD163 receptor leads to its internalisation, inhibiting downstream signalling and thereby suppressing apoptosis and inflammatory responses

Automatic matches of the figure's words to Homo sapiens gene names (unchecked): FURIN, TRAF6, RELB, PIGU, IK, RELA, CCL5, CCL2, STAT3, CD163
